Dominant-negative GA subunits are a mechanism of dysregulated heterotrimeric G protein signaling in human disease
Dominant-negative Gα subunits are a mechanism of dysregulated heterotrimeric G protein signaling in human disease. Arthur Marivin, et al. Sci Signal. ;9(423):ra37-ra37. PMC4870087, F7

Left, in healthy individuals, ETAR couples predominantly to Gαq/11, which promotes PLCβ4 activation and the expression of DLX5/6 transcription factors required for neural crest cell differentiation and normal craniofacial development. Right, in type I ACS patients, ACS-associated Gαi3 mutants bind with high affinity to ETAR and form an unproductive complex. This reduces the availability of ETAR for Gαq activation, which blocks the signaling pathway required for normal craniofacial development.

Possible Homo sapiens genes, matched automatically to the figure's text: PLCB4, DLX5, DLX6
